hexacosanoate(out) = hexacosanoate(in)
Rhea reaction RHEA:86479

Left side:
- hexacosanoate [cerotate] (outside): CHEBI:31013; formula C26H51O2, charge -1; SMILES CCCCCCCCCCCCCCCCCCCCCCCCCC(=O)[O-]
Right side:
- hexacosanoate [cerotate] (inside): CHEBI:31013; formula C26H51O2, charge -1; SMILES CCCCCCCCCCCCCCCCCCCCCCCCCC(=O)[O-]
Reaction SMILES (left to right): CCCCCCCCCCCCCCCCCCCCCCCCCC(=O)[O-]>>CCCCCCCCCCCCCCCCCCCCCCCCCC(=O)[O-]
Status: approved, transport across a membrane, chemically balanced.
Specific form of: a very long-chain fatty acid(out) = a very long-chain fatty acid(in) (RHEA:86471)

Enzymes curated in Swiss-Prot (5 proteins, 5 organisms):
- Rattus norvegicus (Rat): Cd36, Platelet glycoprotein 4 (Q07969; experimental; PMID:18332148)
- Bos taurus (Bovine): CD36, Platelet glycoprotein 4 (P26201; by similarity)
- Homo sapiens (Human): CD36, Platelet glycoprotein 4 (P16671; by similarity)
- Mesocricetus auratus (Golden hamster): CD36, Platelet glycoprotein 4 (P70110; by similarity)
- Mus musculus (Mouse): Cd36, Platelet glycoprotein 4 (Q08857; curator inference; PMID:18332148)

Literature: PMID:18332148
